FAAP20: pathway-derived functional interactions
Reactome functional interaction network. Organism: Homo sapiens.

FAAP20 acts on [catalysis, same complex, shared input] RPS27A, UBA52, UBB, UBC.
FAAP20 inhibits (-) and is acted on by [activation, inhibition] ILF3, PRKRA.
FAAP20 is acted on by [activation, same complex, shared input] EIF2AK2.
FAAP20 is acted on by [expression control] RAD21.
FAAP20 is functionally linked, without direction, to [catalysis, inhibition] USP1, WDR48.
FAAP20 is functionally linked, without direction, to [same complex, shared input] ATR, ATRIP, CENPS, CENPX, DCLRE1A, EME1, ERCC1, ERCC4, FAAP100, FAAP24, FAN1, FANCA, FANCB, FANCC, FANCD2, FANCE, FANCF, FANCG, FANCI, FANCL, FANCM, MUS81, POLN, RPA1, RPA2, RPA3, SLX1A, SLX4, UBE2T.
FAAP20 is functionally linked, without direction, to [same complex] HSPA1B, HSPA8.
FAAP20 is functionally linked, without direction, to [same reaction] ADAR, DNAJC3, DUS2, NCK1, NPM1, SPHK1, STAT1, STAT3, TARBP2.